Pathway figure: Nanosized Codelivery System Based on Intracellular Stimuli-Triggered Dual-Drug Release for Multilevel Chemotherapy Amplification in Drug-Resistant Breast Cancer
Paper: PMC8878749
Possible Homo sapiens genes, matched automatically to the figure's text: PTS, PNP, CD44
